6-methyl-trans-oct-2-enoyl-ACP (cpd11502) in ModelSEED biochemistry

formula C20H35N2O8PRS, charge -1, mass 495.0

Formed in:
- 6-methyl-3-hydroxy-octanoyl-ACP <=> H2O + 6-methyl-trans-oct-2-enoyl-ACP (rxn05365, EC 4.2.1.0)
Consumed in:
- NADPH + H+ + 6-methyl-trans-oct-2-enoyl-ACP <=> NADP + 6-methyl-octanoyl-ACP (rxn05366, EC 1.3.1.0)
- NADH + H+ + 6-methyl-trans-oct-2-enoyl-ACP <=> NAD + 6-methyl-octanoyl-ACP (rxn05434, EC 1.3.1.0)